A drug

Efficacy
* Antiallergic

The drug described above: Bentoquatam (USAN)
KEGG drug D03085
Also called: Ivy block (TN)

Classification
* Rx-to-OTC switch list in the USA [br08315.html]

Comment
* Barrier for the prevention of allergic contact dermatitis

Cross-references
* CAS: 1340-69-8
* PubChem: 17397240
* » Japanese version   » Back
